Published model iCR744: Lipopolysaccharide Biosynthesis / Recycling
Organism: an organism that the file does not name
17 reactions and 15 genes.
The model file names no subsystems; reactions are grouped by the subsystem or pathway that their identifiers have in BiGG, VMH, KEGG or MetaCyc, so a group may be only a fragment of its pathway.

1. sedoheptulose 7-phosphate isomerase, EC 5.3.1.28
   s7p ⇌ gmh7p  (cytoplasm)
   Genes: Rfer_3874

2. D-glycero-D-manno-heptose 7-phosphate kinase
   atp + gmh7p → adp + gmh17bp + h  (cytoplasm)
   Genes: Rfer_1562 and Rfer_4052

3. D-glycero-D-manno-heptose 1,7-bisphosphate phosphatase
   gmh17bp + h2o → gmh1p + pi  (cytoplasm)

4. D-glycero-D-manno-hepose 1-phosphate adenyltransferase, EC 2.7.7.70
   atp + gmh1p + h → adphep-D,D + ppi  (cytoplasm)
   Genes: Rfer_1562 and Rfer_4052

5. ADP-D-glycero-D-manno-heptose epimerase, EC 5.1.3.20
   adphep-D,D → adphep-L,D  (cytoplasm)
   Genes: Rfer_1561

6. UDP-N-acetylglucosamine acyltransferase, EC 2.3.1.129
   3htdACP + uacgam ⇌ ACP + u3aga  (cytoplasm)
   Genes: Rfer_2000

7. UDP-3-0-acyl N-acetylglucosamine deacetylase, EC 3.5.1.108
   h2o + u3aga → ac + u3hga  (cytoplasm)
   Genes: Rfer_3414

8. UDP-3-O-(3-hydroxymyristoyl)glucosamine acyltransferase, EC 2.3.1.191
   3htdACP + u3hga → ACP + h + u23ga  (cytoplasm)
   Genes: Rfer_1998

9. Lipid A disaccaride synthase, EC 2.4.1.182
   lipidX + u23ga → h + lipidAds + udp  (cytoplasm)
   Genes: Rfer_2001

10. Tetraacyldisaccharide 4'kinase, EC 2.7.1.130
   atp + lipidAds → adp + h + lipidA  (cytoplasm)
   Genes: Rfer_3155

11. 3-deoxy-D-manno-octulosonic acid transferase, EC 2.4.99.12
   ckdo + lipidA → cmp + h + kdolipid4  (cytoplasm)
   Genes: Rfer_2997

12. 3-deoxy-D-manno-octulosonic acid transferase, EC 2.4.99.13
   ckdo + kdolipid4 → cmp + h + kdo2lipid4  (cytoplasm)
   Genes: Rfer_2997

13. Endotoxin Synthesis (lauroyl transferase), EC 2.3.1.241
   ddcaACP + kdo2lipid4 → ACP + kdo2lipid4L  (cytoplasm)
   Genes: Rfer_3188

14. Endotoxin Synthesis (myristoyl transferase), EC 2.3.1.243
   kdo2lipid4L + myrsACP → ACP + lipa  (cytoplasm)
   Genes: Rfer_3881

15. UDP-sugar hydrolase, EC 3.6.1.54
   h2o + u23ga → 2 h + lipidX + ump  (cytoplasm)
   Genes: Rfer_1344

16. 2-dehydro-3-deoxy-phosphooctonate aldolase, EC 2.5.1.55
   ara5p + h2o + pep → kdo8p + pi  (cytoplasm)
   Genes: Rfer_2649

17. 3-deoxy-manno-octulosonate-8-phosphatase, EC 3.1.3.45
   h2o + kdo8p → kdo + pi  (cytoplasm)
   Genes: Rfer_4236

Genes: Rfer_1561, Rfer_3188, Rfer_3881, Rfer_1562, Rfer_4052, Rfer_4236, Rfer_2001, Rfer_2997, Rfer_3874, Rfer_3155, Rfer_1998, Rfer_2000, Rfer_3414, Rfer_1344, Rfer_2649